# Secondary Metabolites: enterobacterial common antigen biosynthesis (PW000959)

Organism: Escherichia coli K-12 MG1655
Source: ECMDB

## Proteins
4-alpha-L-fucosyltransferase (wecF, b4481, P56258); Glucose-1-phosphate thymidylyltransferase 1 (rmlA1, b2039, P37744); Glucose-1-phosphate thymidylyltransferase 2 (rmlA2, b3789, P61887); Lipopolysaccharide biosynthesis protein rffA (rffA, b3791, P27833); Lipopolysaccharide biosynthesis protein rffC (rffC, b3790, P27832); Probable UDP-N-acetyl-D-mannosaminuronic acid transferase (wecG, b3794, P27836); Protein wzxE (wzxE, b3792, P0AAA7); Undecaprenyl-phosphate alpha-N-acetylglucosaminyl 1-phosphate transferase (wecA, b3784, P0AC78); dTDP-glucose 4,6-dehydratase 2 (rffG, b3788, P27830)

## Metabolites
dTDP-thomosamine; Acetyl-CoA; Coenzyme A; Glucose 1-phosphate; Hydrogen ion; L-Glutamate; Magnesium; N-acetyl-α-D-glucosaminyl-diphospho-ditrans,octacis-undecaprenol; NAD; Oxoglutaric acid; Pyridoxal 5'-phosphate; Pyrophosphate; TDP-Fuc4NAc; Thymidine 5'-triphosphate; Undecaprenyl-diphospho N-acetylglucosamine-N-acetylmannosaminuronate-N-acetamido-4,6-dideoxy-D-galactose; Undecaprenyl-diphospho-N-acetylglucosamine-N-acetylmannosaminuronate; Uridine 5'-diphosphate; Uridine 5'-monophosphate; Uridine diphosphate-N-acetylglucosamine; Water; dTDP; dTDP-D-Glucose

## Reactions of these enzymes among the pathway's metabolites
1. Thymidine 5'-triphosphate + Hydrogen Ion + Glucose 1-phosphate => Pyrophosphate + dTDP-D-glucose; enzyme: Glucose-1-phosphate thymidylyltransferase 1 (rmlA1), Glucose-1-phosphate thymidylyltransferase 2 (rmlA2)